Proviral versus antiviral ubiquitin signaling during influenza virus infection
Post-translational modification networks as master regulators of influenza virus replication, host adaptation, and immune evasion. Chengxun Jin, et al. Front Immunol. 2026 Jun 18;17(NA). PMC13322947, F1

Proviral versus antiviral ubiquitin signaling during influenza virus infection. Ubiquitin pathways promote influenza replication through CRL4–CRBN-mediated AMPK degradation, metabolic reprogramming, PB2/polymerase ubiquitination, and paxillin δ-dependent endosomal viral entry. In contrast, antiviral ubiquitin signaling, including MARCH10-mediated epithelial defense and infection-induced CRL4 interactome remodeling, shapes host–virus competition and determines infection outcome

Automatic matches of the figure's words to Homo sapiens gene names (unchecked): IL17RB, PRKAA1, PRKAA2, PRKAB1, PRKAB2, PRKAG1, PRKAG2, PRKAG3, CRBN, PSMA1, PSMA2, PSMA3, PSMA4, PSMA5, PSMA6, PSMA7, PSMA8, PSMB1, PSMB10, PSMB2, PSMB3, PSMB4, PSMB5, PSMB6, PSMB7, PSMB8, PSMB9, PSMC1, PSMC2, PSMC3, PSMC4, PSMC5, PSMC6, PSMD1, PSMD10, PSMD11, PSMD12, PSMD13, PSMD14, PSMD2, PSMD3, PSMD4, PSMD5, PSMD6, PSMD7, PSMD8, PSMD9, PSME1, PSME2, PSME3, PSMF1, SEM1, USP5, PARTICL, MARCHF10, ERVK-9, ERVK-11, ERVK-19
